bst (ZFIN:ZDB-GENE-070117-2495)
GO-CAM causal activity model. Organism: Danio rerio.

Annotated activities:
- ZDB-GENE-070117-2495 acts causally upstream of or within developmental pigmentation [PMID 9007256]